Pathway: glycosylphosphatidylinositol-anchor biosynthesis
Organism: Saccharomyces cerevisiae (strain RM11-1a) (Baker's yeast)

Class: Glycolipid biosynthesis

Member: Phosphatidylinositol N-acetylglucosaminyltransferase GPI3 subunit, gene SPT14, UniProt B3LKQ3, EC 2.4.1.198
  a 1,2-diacyl-sn-glycero-3-phospho-(1D-myo-inositol) + UDP-N-acetyl-alpha-D-glucosamine = a 6-(N-acetyl-alpha-D-glucosaminyl)-1-(1,2-diacyl-sn-glycero-3-phospho)-1D-myo-inositol + UDP + H(+) [RHEA:14789]
  Regulation: Inhibited by Ras, probably via the interaction between RAS2 and ERI1.
  Location: Endoplasmic reticulum membrane; Single-pass membrane protein
  Function: Catalytic subunit in the complex catalyzing the transfer of N-acetylglucosamine from UDP-N-acetylglucosamine to phosphatidylinositol, the first step of GPI biosynthesis.
